MNXR95866: ATP:pantothenoyl-L-cysteine 4'-phosphotransferase

Reaction: H(+) + ADP + N-[(R)-4-phosphopantothenoyl]-L-cysteine = N-[(R)-pantothenoyl]-L-cysteine + ATP
Mass and charge balanced.
Compounds:
- H(+) (MNXM1; mnx:PROTON), H, charge 1, SMILES [H+]
- ADP (MNXM40333; chebi:456216), C10H12N5O10P2, charge -3, SMILES NC1=NC=NC2=C1N=CN2[C@@H]1O[C@H](COP(=O)([O-])OP(=O)([O-])[O-])[C@@H](O)[C@H]1O
- N-[(R)-4-phosphopantothenoyl]-L-cysteine (MNXM730898; chebi:59458), C12H20N2O9PS, charge -3, SMILES CC(C)(COP(=O)([O-])[O-])[C@@H](O)C(=O)NCCC(=O)N[C@@H](CS)C(=O)[O-]
- N-[(R)-pantothenoyl]-L-cysteine (MNXM3059; chebi:58480), C12H21N2O6S, charge -1, SMILES CC(C)(CO)[C@@H](O)C(=O)NCCC(=O)N[C@@H](CS)C(=O)[O-]
- ATP (MNXM3; chebi:30616), C10H12N5O13P3, charge -4, SMILES NC1=NC=NC2=C1N=CN2[C@@H]1O[C@H](COP(=O)([O-])OP(=O)([O-])OP(=O)([O-])[O-])[C@@H](O)[C@H]1O
EC numbers: 2.7.1.33 (pantothenate kinase)

The same reaction in each source database:
- BiGG APCPT (ATP:pantothenoyl-L-cysteine 4'-phosphotransferase): N-((R)-4-Phosphopantothenoyl)-L-cysteine + ADP C10H12N5O10P2 + H+ = ATP C10H12N5O13P3 + N-Pantothenoylcysteine
- BiGG APCPT_1 (ATP:pantothenoyl-L-cysteine 4'-phosphotransferase): N-((R)-4-Phosphopantothenoyl)-L-cysteine + ADP C10H12N5O10P2 = ATP C10H12N5O13P3 + N-Pantothenoylcysteine
- BiGG r0679 (ATP:pantothenate 4-phosphotransferase Pantothenate and CoA biosynthesis): N-((R)-4-Phosphopantothenoyl)-L-cysteine + ADP C10H12N5O10P2 + H+ = ATP C10H12N5O13P3 + N-[(R)-pantothenoyl]-L-cysteinate
- BiGG r0680 (ATP:pantothenate 4-phosphotransferase Pantothenate and CoA biosynthesis): ADP C10H12N5O10P2 + H+ + N-((R)-4-Phosphopantothenoyl)-L-cysteine = ATP C10H12N5O13P3 + N-[(R)-pantothenoyl]-L-cysteinate
- KEGG R04391 (ATP:pantothenate 4'-phosphotransferase): ATP + N-((R)-Pantothenoyl)-L-cysteine <=> ADP + (R)-4'-Phosphopantothenoyl-L-cysteine
- ModelSEED rxn03047 (ATP:pantothenate 4'-phosphotransferase; R04391): ATP + N-Pantothenoylcysteine = ADP + H+ + (R)-4'-Phosphopantothenoyl-L-cysteine
- VMH r0679: ATP + N-[(R)-pantothenoyl]-L-cysteinate => h + ADP + N-((R)-4-Phosphopantothenoyl)-L-cysteine
- VMH r0680: ATP + N-[(R)-pantothenoyl]-L-cysteinate => h + ADP + N-((R)-4-Phosphopantothenoyl)-L-cysteine
